Ortholog: oligosaccharide translocation protein RFT1
KEGG ortholog K06316
Symbol: RFT1

Diseases
* Congenital disorders of glycosylation type I (H00118)

Functional classification
* KEGG Orthology (KO) > Brite Hierarchies > Protein families: signaling and cellular processes > Transporters
* Transporters > Other transporters > Electrochemical potential-driven transporters

Genes in model organisms
* Homo sapiens (human): RFT1
* Mus musculus (house mouse): Rft1
* Drosophila melanogaster (fruit fly): CG3149
* Caenorhabditis elegans (nematode): rfth-1
* Saccharomyces cerevisiae (budding yeast): RFT1
* Arabidopsis thaliana (thale cress): AT5G07630
* Rattus norvegicus (rat): Rft1
* Danio rerio (zebrafish): rft1
* Schizosaccharomyces pombe (fission yeast): rft1
* Oryza sativa japonica (Japanese rice): 4343254

Cross-references
* TC: 2.A.66.3

References
* Haeuptle MA et al. Human RFT1 deficiency leads to a disorder of N-linked glycosylation. Am J Hum Genet 82:600-6 (2008) doi:10.1016/j.ajhg.2007.12.021
